mir9-4 (ZFIN:ZDB-MIRNAG-081013-3)
GO-CAM causal activity model. Organism: Danio rerio.

Annotated activities:
- mir9-4 acts causally upstream of or within response to ethanol [direct assay: PMID 23800254]
- mir9-4 acts causally upstream of or within head development [mutant phenotype: PMID 23800254]